Pathway figure: Cellulase-induced signaling pathway in  melon cotyledons
Paper: Salicylic Acid and Ethylene Pathways Are Differentially Activated  in Melon Cotyledons by Active or Heat-Denatured Cellulase from  Trichoderma longibrachiatum. Christelle Martinez, et al. Plant Physiol. 2001 Sep;127(1):334-344. PMC117989, F12

Caption: Cellulase-induced signaling pathway in melon cotyledons.
